# HSDL2
Organism: Homo sapiens
Identifier: Q6YN16
Protein name: Hydroxysteroid dehydrogenase-like protein 2

Regulation collected from pathway and interaction resources:
1. hsa-miR-15a-5p targets the mRNA of HSDL2 [miRecords; PMID 18362358]
2. hsa-miR-16 targets the mRNA of HSDL2 [miRecords; PMID 18362358]
3. hsa-miR-26a-5p targets the mRNA of HSDL2 [miRTarBase; PMID 35948893]

Intercellular roles and location: intracellular